Organism: Homo sapiens
Category: Drug Action

Compounds and other labels in the diagram:
Hexylcaine

Pathway: Hexylcaine Drug Metabolism Action Pathway (PW144595)